Candidate Homo sapiens genes, from OCR of the figure and alias matching: RFC1, ABCC1, ABCC2, ABCC3, ABCC4, ABCG2, ABCB1, ADA, FPGS, GGH, TYMS, DHFR, HLA-DRB1, MTHFR

Caption: Methotrexate mode of action. Methotrexate (MTX) is actively transported into the cell by the reduced folate carrier 1 (RFC1; also known as SLC19A1) and is then polyglutamated by folylpolyglutamate synthetase (FPGS) to form MTX polyglutamates (MTX PG), which are kept inside the cell [] and are responsible for MTX anti-inflammatory intracellular actions [,]. Glutamates can be removed by γ-glutamyl hydrolase (GGH) and MTX monoglutamate is rapidly effluxed from the cell via membrane transporters of the ATP-binding cassette (ABC) family [], especially ABCC1-4 and ABCG2 [,]. Inside the cell, MTX PG exert their anti-inflammatory actions through inhibition of essential enzymes of the folate pathway: dihydrofolate reductase (DHFR) [], blocking the conversion of dihydrofolate (DHF) to tetrahydrofolate (THF) and ultimately leading to depletion of methionine and decreased DNA methylation; thymidylate synthase (TYMS) [,], interfering with de novo pyrimidine synthesis; and 5-aminoimidazole-4-carbox-amide ribonucleotide (AICAR) transformylase (ATIC) [,], an enzyme of the de novo purine synthesis, causing accumulation of AICAR, which will finally result in increased secretion of adenosine, a strong anti-inflammatory mediator [,]. The enzyme 5,10-methylene-tetrahydrofolate reductase (MTHFR) is not directly inhibited by MTX, but is affected by it because of its action in the folate pathway []. ADA, adenosine deaminase; AMPd, adenosine monophosphate deaminase; dTMP, deoxythymidine monophosphate; dUMP, deoxyuridine monophosphate; FAICAR, 10-formyl 5-aminoimidazole-4-carboxamide ribonucleotide; IMP, inosine monophosphate; Methyl-THF, 5-methyl-tetrahydrofolate; Methylene-THF, 5,10-methylene-tetrahydrofolate; MS, methionine synthase; SHMT, serine hydroxymethil transferase.
Paper: Old drugs, old problems: where do we stand in prediction of rheumatoid arthritis responsiveness to methotrexate and other synthetic DMARDs?. Vasco Crispim Romão, et al. BMC Med. 2013;11:17-17. PMC3606422, Figure 1
Pathway figure: Methotrexate mode of action
